Reactive Blue 5 (cpd20941) in ModelSEED biochemistry

formula C29H21ClN7O11S3, charge -3, mass 773.0; SMILES Nc1c(S(=O)(=O)[O-])cc(Nc2ccc(S(=O)(=O)[O-])c(Nc3nc(Cl)nc(Nc4cccc(S(=O)(=O)[O-])c4)n3)c2)c2c1C(O)c1ccccc1C2O; InChIKey TWSFSSBSSCLGKM-UHFFFAOYSA-K

Synonyms: 1-Amino-4-{[3-({4-chloro-6-[(3-sulfophenyl)amino]-1,3,5-triazin-2-yl}amino)-4-sulfophenyl]amino}-9,10-dihydro-9,10-dioxoanthracene-2-sulfonic acid; 1-amino-4-{[3-({4-chloro-6-[(3-sulfonatophenyl)amino]-1,3,5-triazin-2-yl}amino)-4-sulfonatophenyl]amino}-9,10-dihydroxy-9,10-dihydroanthracene-2-sulfonate; 1-amino-4-{[3-({4-chloro-6-[(3-sulfophenyl)amino]-1,3,5-triazin-2-yl}amino)-4-sulfophenyl]amino}-9,10-dihydro-9,10-dioxoanthracene-2-sulfonic acid; reduced Reactive Blue 5(3-)

KEGG C19693; MetaCyc CPD-12792; ChEBI 64278

Consumed in:
- H2O2 + Reactive Blue 5 => 4 H+ + Phthalate + 2,2'-disulfonyl azobenzene + 3-[(4-amino-6-chloro-1,3,5-triazin-2-yl)amino]benzenesulfonate (rxn22164, EC 1.11.1.19)
- 2 H2O2 + Reactive Blue 5 => 2 H2O + 2 H+ + Phthalate + 2,2'-disulfonyl azobenzene + 3-[(4-amino-6-chloro-1,3,5-triazin-2-yl)amino]benzenesulfonate (rxn46508, EC 1.11.1.19)
- 2 H2O2 + Reactive Blue 5 => 2 H2O + 2 H+ + Phthalate + 3-[(4-amino-6-chloro-1,3,5-triazin-2-yl)amino]benzenesulfonate + 2,2'-disulfonyl azobenzene (rxn49812)